Bioactive Light-Responsive Au Nanohybrids for Reactive Oxygen Species-Driven Macrophage Reprogramming
Bioactive
Light-Responsive Au Nanohybrids for Reactive
Oxygen Species-Driven Macrophage Reprogramming. Ting-Yu Cheng, et al. ACS Appl Mater Interfaces. 2025 Sep 16;17(39). PMC12492335, F1

Illustrations of the Synthesis Process of Au/2ATP@PGlyco NPs from 2ATP-Immobilized Au NPs Followed by Meta Position Binding with a PANI-Based Glycopolymer, SERS Imaging Tracking Ability, Biostimulation/Photoactivated Macrophage Polarization, and the Proposed Mechanism for the Modulation of the Cellular Pathways of a Multivalent Binding to Galactose-Related Receptors (Route 1), Galactose-Mediated Mitochondrial Metabolism Activation (Route 2), Photoinduced ROS Generation (Route 3), Enhanced Activation of Endoplasmic Reticulum (ER) Stress (Route 4), and ROS-Induced NF-κB Pathway Activation (Route 5), Leading to M2-to-M1 Reprogramming (Route 6) and Inducing Cancer Apoptosis
